Caption: Effects of glutamate receptor activation on APP processing. The APP is cleaved via (A) nonamyloidogenic and (B) amyloidogenic pathways. (A) The nonamyloidogenic pathway precludes amyloid β production due to (1) α-secretase cleavage, by ADAM10 or ADAM17, of APP within the amyloid β domain, which (2) results in production of soluble APPα and α-CTF. (3) Short-term N-methyl-d-aspartate (NMDA) receptor activation increases the trafficking of ADAM10 to the cell membrane via interactions with SAP-97 and (4) metabotropic glutamate receptor activation of ADAM17 via PKC, thus increasing nonamyloidogenic APP processing. (B) The main β-secretase, BACE1, (5) initiates the production of amyloid β peptide, which occurs partly within the late-endosomes, by (6) cleaving APP into soluble APPβ and β-CTF. Prolonged NMDA receptor activation results in high Ca2+ levels and activation of CaMK-IV, which in turn enhances transcription of more amyloidogenic APP751 and APP770 isoforms. (7) The high Ca2+ levels also increase vesicle binding to the plasma membrane and subsequent transport of APP via endocytosis to late-endosomes, where it can be processed by BACE1. Thus, increased NMDA receptor activation enhances amyloidogenic processing of APP. The α- and β-CTFs generated from nonamyloidogenic and amyloidogenic pathways are further processed by the γ-secretase complex, leading to the formation of (8) AICD fragment, and the P3 or (9) amyloid β peptides, respectively. Activation of mGluRs 2 and 5 is also thought to increase generation of amyloid β peptide.
Paper: Glutamate system, amyloid β peptides and tau protein: functional interrelationships and relevance to Alzheimer disease pathology. Timothy J. Revett, et al. J Psychiatry Neurosci. 2013 Jan;38(1):6-23. PMC3529221, F2
Pathway figure: Glutamate receptor activation on APP processing
